Pathway figure: In MASLD, CS affects the AMPK signaling pathway in different ways in the liver (A), adipose tissue (B), and ileum (C) to perturb lipid metabolism
Paper: Cigarette Smoke Contributes to the Progression of MASLD: From the Molecular Mechanisms to Therapy. Jiatong Xu, et al. Cells. 2025 Feb;14(3). PMC11816580, F1
Text mining of the figure suggests these Homo sapiens genes: MPO, KEAP1, SIRT1, CAT, MTOR, FAS, TG, SMPD3, IRS1

Caption: In MASLD, CS affects the AMPK signaling pathway in different ways in the liver (A), adipose tissue (B), and ileum (C) to perturb lipid metabolism. The solid arrows represent ‘facilitation’, the dashed arrows in different colors represent ‘transport’, and the solid ‘T’ lines represent ‘inhibition’. Abbreviations: CS: cigarette smoke; MPO: myeloperoxidase; Keap1: Kelch-like ECH-associated protein 1; Nrf2: nuclear factor erythroid 2-related factor 2, ARE: antioxidant response element; CAT: catalase; SOD: superoxide dismutase; HO-1: heme oxygenase-1; ROS: reactive oxygen species; AMPK: AMP-activated protein kinase; mTOR: mammalian target of rapamycin; pS6-K: p70 ribosomal S6 kinase; pS6: phosphorylated S6 ribosomal protein; SREBP: sterol regulatory element-binding protein; NAD+: nicotinamide adenine dinucleotide; Sirt1: Sirtuin 1; PGC1-α: peroxisome proliferator-activated receptor-γ co-activator 1; NR: nicotinamide riboside; SRE: sterol response elements; Acetyl CoA: acetyl coenzyme A, Acetoacetyl CoA: acetoacetyl coenzyme A; HMG CoA: 3-hydroxy-3-methyl glutaryl coenzyme A; ACC: acetyl CoA carboxylase; Fas: fatty acid synthases; SCD1: stearoyl-CoA desaturase-1; Malonyl CoA: malonyl coenzyme A; FFA: free fatty acid; MKP1: MAP kinase phosphatase-1; P38-MAPK: p38 mitogen-activated protein kinase; JNK: c-Jun-NH 2 -terminal kinase; IRS1: insulin receptor substrate 1; AKT: protein kinase B; SMPD-3: sphingomyelin phosphodiesterase 3; B. xylanisolvens: Bacteroides xylanisolvens. (This figure was created with biorender.com, accessed on 3 February 2025)
